RHEA:51360: N-(9Z-octadecenoyl)-L-leucine + H2O = L-leucine + (9Z)-octadecenoate

Participants:
- N-(9Z-octadecenoyl)-L-leucine [N-oleoyl-L-leucinate]: CHEBI:134035; formula C24H44NO3, charge -1; SMILES CCCCCCCC/C=C\CCCCCCCC(=O)N[C@@H](CC(C)C)C(=O)[O-]
- H2O [water]: CHEBI:15377; formula H2O, charge 0; SMILES O
- L-leucine [L-leucine zwitterion]: CHEBI:57427; formula C6H13NO2, charge 0; SMILES CC(C)C[C@H]([NH3+])C(=O)[O-]
- (9Z)-octadecenoate [oleate]: CHEBI:30823; formula C18H33O2, charge -1; SMILES CCCCCCCC/C=C\CCCCCCCC(=O)[O-]
Reaction SMILES (left to right): CCCCCCCC/C=C\CCCCCCCC(=O)N[C@@H](CC(C)C)C(=O)[O-].[H]O[H]>>CC(C)C[C@H]([NH3+])C(=O)[O-].CCCCCCCC/C=C\CCCCCCCC(=O)[O-]
Status: approved, chemically balanced.
Gene Ontology function: GO:0004046 aminoacylase activity
Specific form of: an N-(fatty acyl)-L-leucine + H2O = L-leucine + a fatty acid (RHEA:64200)

Enzymes curated in Swiss-Prot (7 proteins, 6 organisms):
- Homo sapiens (Human): PM20D1, N-fatty-acyl-amino acid synthase/hydrolase PM20D1 (Q6GTS8; physiological direction left-to-right and right-to-left; experimental; PMID:27374330)
- Mus musculus (Mouse): Pm20d1, N-fatty-acyl-amino acid synthase/hydrolase PM20D1 (Q8C165; physiological direction left-to-right and right-to-left; experimental; PMID:27374330)
- Bos taurus (Bovine): PM20D1, N-fatty-acyl-amino acid synthase/hydrolase PM20D1 (Q2T9M7; physiological direction left-to-right and right-to-left; by similarity)
- Danio rerio (Zebrafish) (Brachydanio rerio): pm20d1.2, N-fatty-acyl-amino acid synthase/hydrolase PM20D1.2 (Q08BB2; physiological direction left-to-right and right-to-left; by similarity); pm20d1.1, N-fatty-acyl-amino acid synthase/hydrolase PM20D1.1 (Q32LT9; physiological direction left-to-right and right-to-left; by similarity)
- Gallus gallus (Chicken): PM20D1, N-fatty-acyl-amino acid synthase/hydrolase PM20D1 (Q5ZL18; physiological direction left-to-right and right-to-left; by similarity)
- Xenopus tropicalis (Western clawed frog) (Silurana tropicalis): pm20d1, N-fatty-acyl-amino acid synthase/hydrolase PM20D1 (Q08BT9; physiological direction left-to-right and right-to-left; by similarity)

Literature: PMID:27374330
